Source: MetaCyc pathway diagram

Processes:
1. PRPP + H+ + ATP <=> 1-(5-phospho-β-D-ribosyl)-ATP + diphosphate
   catalysed by: ATP-phosphoribosyl transferase [chloroplast] (inhibited by 1,2,4-triazole-3-alanine [chloroplast], his [chloroplast]); HisG (inhibited by AMP, 2,4-dinitrophenol, his); HisG
2. 1-(5-phospho-β-D-ribosyl)-ATP + H2O => 2 H+ + diphosphate + 1-(5-phospho-β-D-ribosyl)-AMP
   catalysed by: HisI-E; HisI; phosphoribosyl-AMP cyclohydrolase / phosphoribosyl-ATP pyrophosphohydrolase [chloroplast]
3. 1-(5-phospho-β-D-ribosyl)-AMP + H2O => 1-(5-phospho-β-D-ribosyl)-5-[(5-phosphoribosylamino)methylideneamino]imidazole-4-carboxamide
   catalysed by: HisI-E; HisI; phosphoribosyl-AMP cyclohydrolase / phosphoribosyl-ATP pyrophosphohydrolase [chloroplast]
4. 1-(5-phospho-β-D-ribosyl)-5-[(5-phosphoribosylamino)methylideneamino]imidazole-4-carboxamide => phosphoribulosylformimino-AICAR-phosphate
   catalysed by: phosphoribosyl-formimino-5-aminoimidazole-4-carboxamide ribonucleotide isomerase [chloroplast]; HisA
5. phosphoribulosylformimino-AICAR-phosphate + gln => AICAR + D-erythro-imidazole-glycerol-phosphate + H+ + glu
   catalysed by: imidazole-glycerol-phosphate synthase (HisF, HisH); imidazole-glycerol-phosphate synthase [chloroplast]; imidazole glycerol phosphate synthase (HisF, HisH) (inhibited by Mg2+, Mn2+)
6. D-erythro-imidazole-glycerol-phosphate => H2O + imidazole acetol-phosphate
   catalysed by: imidazoleglycerolphosphate dehydratase [chloroplast] (needs or is activated by Mn2+ [chloroplast], 2-mercaptoethanol [chloroplast]) (inhibited by 1,2,4-triazole-3-alanine [chloroplast]); HisB (needs or is activated by Mg2+) (inhibited by 3-amino-1,2,4-triazole, phosphate, Zn2+); HisB
7. glu + imidazole acetol-phosphate => 2-oxoglutarate + L-histidinol phosphate
   catalysed by: HisC
8. H2O + L-histidinol phosphate => histidinol + phosphate
   catalysed by: histidinol phosphate phosphatase [multifunctional]; HisB (needs or is activated by Mg2+) (inhibited by his, histidinol); HisK; HisN; PhoA
9. histidinol + NAD+ => NADH + H+ + histidinal
   catalysed by: histidinal dehydrogenase / histidinol dehydrogenase (needs or is activated by Mn2+ [chloroplast]) (inhibited by Cu2+ [chloroplast], Ca2+ [chloroplast], Zn2+ [chloroplast], Mg2+ [chloroplast]); HisD
10. H2O + histidinal + NAD+ => NADH + 2 H+ + his
   catalysed by: HisD; histidinal dehydrogenase / histidinol dehydrogenase

This is the pathway L-histidine biosynthesis

Identifier: HISTSYN-PWY
